Pathway figure: MEF-2 isoforms' (A-D) roles in development and tumorigenesis
Paper: MEF-2 isoforms' (A-D) roles in development and tumorigenesis. Kiran Madugula, et al. Oncotarget. 2019 Apr 12;10(28):2755-2787. PMC6505634, F3
Possible Homo sapiens genes, matched automatically to the figure's text: RHEB, MTOR, FOS, MYOT

Caption: MEF-2 is also activated by PI3K/AKT pathway which activates mTOR as a downstream target and also increases the transcription of MyoD and MEF-2 along with other transcription factors. The receptor tyrosine kinase (RTK) under specific stimulus activates various different transcription factors of AP-1 family like c-JUN and FOS and aids in the activation of MEF-2 via the MAPK family of MEK/ERK.
